Organism: Methylobacterium sp. (strain 4-46)

Member: Elongation factor P, gene efp (M446_0379), UniProt B0UJ99
  Location: Cytoplasm
  Function: Involved in peptide bond synthesis. Stimulates efficient translation and peptide-bond synthesis on native or reconstituted 70S ribosomes in vitro. Probably functions indirectly by altering the affinity of the ribosome for aminoacyl-tRNA, thus increasing their reactivity as acceptors for peptidyl transferase.
  Evidence for the pathway: by sequence model

Pathway: polypeptide chain elongation (protein biosynthesis) in Methylobacterium sp. (strain 4-46).
